Organisms with evidence: Glycine max, Helicobacter pylori, Sinorhizobium meliloti Rm2011, Streptococcus salivarius
Source: MetaCyc

Reaction steps:
1. urea + H2O + 2 H+ => 2 ammonium + CO2 (EC 3.5.1.5)
   enzyme: urease [Sinorhizobium meliloti], encoded by ureC (R02470) + ureB (R02473) + ureA (R02475); cofactors: Ni2+; activated by urea (allosteric)
   enzyme: urease, gene not recorded; cofactors: Ni2+
   enzyme: urease [Streptococcus salivarius], encoded by ureC (Ssal_01900) + ureB (Ssal_01901) + ureA (Ssal_01902); cofactors: Ni2+
   enzyme: urease [Glycine max], encoded by EU1, EU4

Genes (5): ureC, ureB, ureA, EU1, EU4

Pathway name: urea degradation II

Identifier: PWY-5704
Synonyms: urea assimilation
Pathway class: Urea Degradation
Part of: superpathway of allantoin degradation in plants
Expected taxonomic range: Bacteria; Viridiplantae; Fungi
References: PMID 9155571, 12896998, 17464061, 15090492, 6753831, 17205208, 5679987, 4556303

Summary:
Many organisms possess enzymes for the transformation of urea into ammonia and CO2. This conversion can occur in two distinct routes, catalyzed by the enzymes urease and urea carboxylase, respectively.

urease catalyzes the ATP independent cleavage of the amide bonds of urea, forming ammonia and CO2 in a single step. Ureases have been described in plants, fungi, and bacteria, and have been extensively characterized.

This enzyme is nickel dependent, and a number of accessory proteins are necessary for formation of the active enzyme [PMID 12896998, 17205208].

The enzyme is particularly important for the human pathogen Helicobacter pylori, which uses ammonia production by urease for raising the pH in its microenvironment, as well as for controlling the pH homeostasis within the cell [PMID 17464061]. In that organism, urease accounts for 10-15% of the total protein content of the cell [PMID 9155571].

The other route of urea conversion, catalyzed by urea carboxylase, has been reported for yeast, algae [PMID 5679987, 4556303, 6753831] and some bacteria [PMID 15090492]. It is described in urea degradation I.
